vasna (ZFIN:ZDB-GENE-050522-43)
Organism: Danio rerio
Type: Gene Ontology causal activity model

Annotated activities:
- vasna has protein binding [PMID 19765300]